Ligand: IL-1 receptor antagonist
Type: peptide

Targets:
- Interleukin-1 receptor, type I [IL1R1|IL1RAP] (antagonist; human)
- Interleukin-2 receptor [IL2RA|IL2RB|IL2RG] (antagonist; human)